HXT14 (SGD:S000005262)
Organism: Saccharomyces cerevisiae S288C
Type: Gene Ontology causal activity model

Annotated activities:
- HXT14 has galactose transmembrane transporter activity [mutant phenotype: PMID 10618490]
- HXT14 acts in hexose transmembrane transport [mutant phenotype: PMID 10618490]
Other statements:
- HXT14 (located in cell periphery) [high throughput direct assay: PMID 26928762]
- HXT14 (located in fungal-type vacuole) [high throughput direct assay: PMID 26928762]
- HXT14 (located in mitochondrion) [high throughput direct assay: PMID 14576278]